# S-adenosyl-L-methionine:5-hydroxyfuranocoumarin O-methyltransferase
KEGG reaction R08538

## Equation
S-Adenosyl-L-methionine + 5-Hydroxyxanthotoxin <=> S-Adenosyl-L-homocysteine + Isopimpinellin

## Compounds
* S-Adenosyl-L-methionine (C00019, C15H22N6O5S)
* S-Adenosyl-L-homocysteine (C00021, C14H20N6O5S)
* Isopimpinellin (C02162, C13H10O5)
* 5-Hydroxyxanthotoxin (C02951, C12H8O5)

## Substrate-product pairs
* S-Adenosyl-L-methionine / S-Adenosyl-L-homocysteine (RC00003)
* Isopimpinellin / 5-Hydroxyxanthotoxin (RC00392)

## Pathways
* Biosynthesis of various plant secondary metabolites (map00999)
* Biosynthesis of secondary metabolites (map01110)

## Enzymes
* 5-hydroxyfuranocoumarin 5-O-methyltransferase (EC 2.1.1.69)

## Orthologs
* 5-hydroxyfuranocoumarin 5-O-methyltransferase (BMT, K21550)

## Cross-references
* RHEA: 18864 24897
